Reaction: H+ + NADPH + O2 + Taxa-4(5),11(12)-diene <-> H2O + NADP+ + Taxa-4(20),11(12)-dien-5alpha-ol (SABIO-RK)

Taxus cuspidata: taxadiene 5alpha-hydroxylase (EC 1.14.14.176), T5aOH (Q6WG30). Source: Cytochrome p450 taxadiene 5alpha-hydroxylase, a mechanistically unusual monooxygenase catalyzing the first oxygenation step of taxol biosynthesis (PMID 15123267).
  - Taxa-4(5),11(12)-diene + H+ + NADPH + O2 => NADP+ + Taxa-4(20),11(12)-dien-5alpha-ol + H2O
Taxus media: taxadiene 5alpha-hydroxylase (EC 1.14.14.176). Source: Cytochrome p450 taxadiene 5alpha-hydroxylase, a mechanistically unusual monooxygenase catalyzing the first oxygenation step of taxol biosynthesis (PMID 15123267).
  - NADPH + Taxa-4(5),11(12)-diene + H+ + O2 => H2O + Taxa-4(20),11(12)-dien-5alpha-ol + NADP+